Organism: Escherichia coli K-12 MG1655
Source: CoryneRegNet 7

Activated targets (20):
- acnA (b1276), aconitate hydratase 1: experimental (RegulonDB)
Operon starting at b0873
  - poxB (b0871), pyruvate oxidase: experimental (RegulonDB)
Operon starting at b0313
  - betI (b0313), DNA-binding transcriptional repressor BetI: experimental (RegulonDB)
  - betB (b0312), betaine aldehyde dehydrogenase: experimental (RegulonDB)
  - betA (b0311), choline dehydrogenase: experimental (RegulonDB)
Operon starting at b0733
  - cydB (b0734), cytochrome bd-I subunit 2: experimental (RegulonDB)
  - cydA (b0733), cytochrome bd-I subunit 1: site TGCAAATTTGCTTCAACA and ATTGTAAGGATTTTGCGG, experimental (RegulonDB)
- betT (b0314), choline:H(+) symporter: experimental (RegulonDB)
- aroP (b0112), aromatic amino acid:H(+) symporter AroP: site AATTGAACCGATTCACTT, experimental (RegulonDB)
Operon starting at b1040
  - csgD (b1040), DNA-binding transcriptional dual regulator CsgD: site GTAGTAATAAATCAGCCC and TAAAAAATATTTCGGTGT and TGTAAAACGTTCTTGTTT and AAGTTGAAATGATTTAAT, experimental (RegulonDB)
  - csgF (b1038), curli assembly component CsgF: experimental (RegulonDB)
  - csgG (b1037), curli secretion channel: experimental (RegulonDB)
  - csgE (b1039), curli assembly component CsgE: experimental (RegulonDB)
- icd (b1136), isocitrate dehydrogenase: site AGCTGAATCGCTTAACCT, experimental (RegulonDB)
- ppsA (b1702), phosphoenolpyruvate synthetase: site GGTGAATCGTTCAAGC, experimental (RegulonDB)
- crp (b3357), DNA-binding transcriptional dual regulator CRP: site GCTGAAGCGAGACACC, experimental (RegulonDB)
- pck (b3403), phosphoenolpyruvate carboxykinase (ATP): site TGGTGAATCGATACTTTA, experimental (RegulonDB)
Operon starting at b4014
  - aceA (b4015), isocitrate lyase: experimental (RegulonDB)
  - aceK (b4016), isocitrate dehydrogenase kinase/phosphatase: experimental (RegulonDB)
  - aceB (b4014), malate synthase A: site TCGTTAAGCGATTCAGCA, experimental (RegulonDB)

Repressed targets (55):
Operon starting at b4662
  - setA (b0070), sugar exporter SetA: experimental (RegulonDB)
  - sgrT (b4662), PtsG glucose transporter inhibitor: site GATCGATACGATCCTGCT, experimental (RegulonDB)
Operon starting at b0113
  - pdhR (b0113), DNA-binding transcriptional dual regulator PdhR: site AAGTGAATCGGTTCAATT, experimental (RegulonDB)
  - aceE (b0114), pyruvate dehydrogenase E1 component: experimental (RegulonDB)
  - lpd (b0116), lipoamide dehydrogenase: experimental (RegulonDB)
  - aceF (b0115), pyruvate dehydrogenase E2 subunit: experimental (RegulonDB)
Operon starting at b0331
  - prpD (b0334), 2-methylcitrate dehydratase: experimental (RegulonDB)
  - prpE (b0335), propionyl-CoA synthetase: experimental (RegulonDB)
  - prpC (b0333), 2-methylcitrate synthase: experimental (RegulonDB)
  - prpB (b0331), 2-methylisocitrate lyase: site AACTGAAACGCATATTTG, experimental (RegulonDB)
Operon starting at b0432
  - cyoB (b0431), cytochrome bo3 subunit 1: experimental (RegulonDB)
  - cyoA (b0432), cytochrome bo3 subunit 2: site AGCTGAATCGTGTAAGAA, experimental (RegulonDB)
  - cyoC (b0430), cytochrome bo3 subunit 3: experimental (RegulonDB)
  - cyoE (b0428), heme O synthase: experimental (RegulonDB)
  - cyoD (b0429), cytochrome bo3 subunit 4: experimental (RegulonDB)
Operon starting at b1530
  - marA (b1531), DNA-binding transcriptional dual regulator MarA: experimental (RegulonDB)
  - marR (b1530), DNA-binding transcriptional repressor MarR: site ACTTGAACCGATTTAGCA, experimental (RegulonDB)
  - marB (b1532), multiple antibiotic resistance protein MarB: experimental (RegulonDB)
Operon starting at b1779
  - gapA (b1779), glyceraldehyde-3-phosphate dehydrogenase A: site TGCTGAATCGTTTTTTCA and GATTGACACGATTCCGCT, experimental (RegulonDB)
  - yeaD (b1780), putative aldose 1-epimerase YeaD: experimental (RegulonDB)
- acnB (b0118), AcnB: experimental (RegulonDB)
- pdeL (b0315), DNA-binding transcriptional regulator/c-di-GMP phosphodiesterase PdeL: site TGCTGAATGGATTCAGTC and GGATTGTTAAATTCATAT, experimental (RegulonDB)
- pykF (b1676), pyruvate kinase 1: site TCTTGAATGGTTTCAGCA, experimental (RegulonDB)
Operon starting at b1851
  - eda (b1850), KHG/KDPG aldolase: experimental (RegulonDB)
  - edd (b1851), phosphogluconate dehydratase: site GGCAAAAACGTTTCAGTC, experimental (RegulonDB)
Operon starting at b2169
  - fruB (b2169), fructose-specific PTS multiphosphoryl transfer protein FruB: site TTGAAACGATTCAGCCTC and GCTGAAACGTTTCAAGAA, experimental (RegulonDB)
  - fruA (b2167), fructose-specific PTS multiphosphoryl transfer protein FruA: experimental (RegulonDB)
  - fruK (b2168), 1-phosphofructokinase: experimental (RegulonDB)
Operon starting at b2927
  - epd (b2927), D-erythrose-4-phosphate dehydrogenase: site GACTGAAACGCTTCAGCT, experimental (RegulonDB)
  - pgk (b2926), phosphoglycerate kinase: experimental (RegulonDB)
  - fbaA (b2925), fructose-bisphosphate aldolase class II: experimental (RegulonDB)
Operon starting at b3365
  - nirB (b3365), nitrite reductase (NADH) large subunit: site TGCTGAATCGTTAAGGTA, experimental (RegulonDB)
  - cysG (b3368), siroheme synthase: experimental (RegulonDB)
  - nirD (b3366), nitrite reductase (NADH) small subunit: experimental (RegulonDB)
  - nirC (b3367), nitrite transporter NirC: experimental (RegulonDB)
Operon starting at b3612
  - gpmM (b3612), 2,3-bisphosphoglycerate-independent phosphoglycerate mutase: site TATTTTATCGATTCAGCT, experimental (RegulonDB)
  - yibQ (b3614), divergent polysaccharide deacetylase domain-containing protein YibQ: experimental (RegulonDB)
  - envC (b3613), murein hydrolase activator EnvC: experimental (RegulonDB)
Operon starting at b1817
  - manY (b1818), mannose-specific PTS enzyme IIC component: experimental (RegulonDB)
  - manZ (b1819), mannose-specific PTS enzyme IID component: experimental (RegulonDB)
  - manX (b1817), mannose-specific PTS enzyme IIAB component: site ATCTGAATCGATTCGA, experimental (RegulonDB)
- zwf (b1852), NADP(+)-dependent glucose-6-phosphate dehydrogenase: site TGCGAAAACTGTAAACGC, experimental (RegulonDB)
- fbaB (b2097), fructose-bisphosphate aldolase class I: site TGTTGGCTCGATTCATCA, experimental (RegulonDB)
Operon starting at b2713
  - hypF (b2712), carbamoyl--: site TGATGAAACGGTTCATCA, experimental (RegulonDB)
Operon starting at b2780
  - eno (b2779), enolase: site TTGTGAATCGATCAGTTT and AGCTGAATCGTTTACAAA, experimental (RegulonDB)
- glcC (b2980), DNA-binding transcriptional dual regulator GlcC: site ACATAATCACTTACGTGA, experimental (RegulonDB)
Operon starting at b3599
  - mtlA (b3599), mannitol-specific PTS enzyme IICBA component: site CAGTTAACCGATTCAGTG, experimental (RegulonDB)
  - mtlD (b3600), mannitol-1-phosphate 5-dehydrogenase: experimental (RegulonDB)
  - mtlR (b3601), transcriptional repressor MtlR: experimental (RegulonDB)
- pfkA (b3916), 6-phosphofructokinase 1: site ACCTGAATCAATTCAGCA, experimental (RegulonDB)
- tpiA (b3919), triose-phosphate isomerase: site AGCTTAATCGGTTCAACA, experimental (RegulonDB)
- mpl (b4233), UDP-N-acetylmuramate--L-alanyl-gamma-D-glutamyl-meso-2,6-diaminoheptanedioate ligase: site AGGTGAATCGCGCCAGCA, experimental (RegulonDB)
- ppc (b3956), phosphoenolpyruvate carboxylase: site TGCGAAATCGCTTCAGCA, experimental (RegulonDB)
- glk (b2388), glucokinase: site TACTTTATCGTTTCAGCA, experimental (RegulonDB)
- adhE (b1241), fused acetaldehyde-CoA dehydrogenase and Fe-dependent alcohol dehydrogenasealdehyde/alcohol dehydrogenase AdhE: site GCTGACACCTTTCAGC, experimental (RegulonDB)

Targets with both effects (3):
Operon starting at b2415
  - ptsH (b2415), phosphocarrier protein HPr: site AGCTGAATCGATTTTATG, experimental (RegulonDB)
  - crr (b2417), Enzyme IIA(Glc): experimental (RegulonDB)
  - ptsI (b2416), PTS enzyme I: experimental (RegulonDB)

Regulon: cra regulon
Regulator gene: b0080, DNA-binding transcriptional regulator Cra
